Relations of Homo sapiens APOLD1 in Comparative Toxicogenomics Database, through Pathway Commons
Pathway Commons computed the links between genes from records about chemicals. Many just mean that two genes share a chemical or a treatment in the cited papers.

APOLD1 has its expression controlled by NOG [PMID 27188386].
APOLD1 is affected by 4,4'-sulfonyldiphenol [PMID 31601247]; Arsenic [PMID 25304211]; CGP 52608 [PMID 28238834]; N(alpha)-methyl-L-tryptophan [PMID 31054353]; Vincristine [PMID 23649840]; acrolein [PMID 32699268]; acrylamide [PMID 32763439, 35032568]; all-trans-retinoic acid [PMID 21934132]; alpha-pinene [PMID 32699268]; aristolochic acid A [PMID 33212167]; bisphenol A [PMID 31601247]; butanal [PMID 26079696]; cisplatin [PMID 27392435]; dorsomorphin [PMID 27188386]; entinostat [PMID 26272509, 27188386]; ethyl methanesulfonate [PMID 23649840]; formaldehyde [PMID 23649840]; leflunomide [PMID 28988120]; methylisothiazolinone [PMID 31629900]; methylmercury chloride [PMID 28001369]; ozone [PMID 32699268]; paracetamol [PMID 21420995]; phenylmercury acetate [PMID 26272509, 27188386]; propanal [PMID 26079696]; quercetin [PMID 21632981].
APOLD1 is affected by silicon dioxide [PMID 25351596, 29341224]; sodium arsenite [PMID 29301061]; temozolomide [PMID 31758290]; tert-butyl hydroperoxide [PMID 15336504]; triclosan [PMID 30510588, 34523531]; valproic acid [PMID 23179753, 25979313, 27188386, 28001369]; volatile organic compound [PMID 32699268].
APOLD1 is in a complex with RORA.